Peptidoglycan biosynthesis in Salinibacter ruber (strain DSM 13855 / M31)

Class: Cell wall biogenesis

Member: Phospho-N-acetylmuramoyl-pentapeptide-transferase, gene mraY (SRU_0557), UniProt Q2S531, EC 2.7.8.13
  UDP-N-acetyl-alpha-D-muramoyl-L-alanyl-gamma-D-glutamyl-meso-2,6-diaminopimeloyl-D-alanyl-D-alanine + di-trans,octa-cis-undecaprenyl phosphate = di-trans,octa-cis-undecaprenyl diphospho-N-acetyl-alpha-D-muramoyl-L-alanyl-D-glutamyl-meso-2,6-diaminopimeloyl-D-alanyl-D-alanine + UMP [RHEA:28386]
  Cofactors: Mg(2+)
  Location: Cell inner membrane; Multi-pass membrane protein
  Function: Catalyzes the initial step of the lipid cycle reactions in the biosynthesis of the cell wall peptidoglycan: transfers peptidoglycan precursor phospho-MurNAc-pentapeptide from UDP-MurNAc-pentapeptide onto the lipid carrier undecaprenyl phosphate, yielding undecaprenyl-pyrophosphoryl-MurNAc-pentapeptide, known as lipid I.
  Evidence for the pathway: by sequence model
Member: UDP-N-acetylmuramate--L-alanine ligase, gene murC (SRU_0561), UniProt Q2S527, EC 6.3.2.8
  UDP-N-acetyl-alpha-D-muramate + L-alanine + ATP = UDP-N-acetyl-alpha-D-muramoyl-L-alanine + ADP + phosphate + H(+) [RHEA:23372]
  Location: Cytoplasm
  Evidence for the pathway: by sequence model
Member: UDP-N-acetylmuramoylalanine--D-glutamate ligase, gene murD (SRU_0558), UniProt Q2S530, EC 6.3.2.9
  UDP-N-acetyl-alpha-D-muramoyl-L-alanine + D-glutamate + ATP = UDP-N-acetyl-alpha-D-muramoyl-L-alanyl-D-glutamate + ADP + phosphate + H(+) [RHEA:16429]
  Location: Cytoplasm
  Function: Cell wall formation. Catalyzes the addition of glutamate to the nucleotide precursor UDP-N-acetylmuramoyl-L-alanine (UMA).
  Evidence for the pathway: by sequence model
Member: UDP-N-acetylglucosamine--N-acetylmuramyl-(pentapeptide) pyrophosphoryl-undecaprenol N-acetylglucosamine transferase, gene murG (SRU_0560), UniProt Q2S528, EC 2.4.1.227
  di-trans,octa-cis-undecaprenyl diphospho-N-acetyl-alpha-D-muramoyl-L-alanyl-D-glutamyl-meso-2,6-diaminopimeloyl-D-alanyl-D-alanine + UDP-N-acetyl-alpha-D-glucosamine = di-trans,octa-cis-undecaprenyl diphospho-[N-acetyl-alpha-D-glucosaminyl-(1->4)]-N-acetyl-alpha-D-muramoyl-L-alanyl-D-glutamyl-meso-2,6-diaminopimeloyl-D-alanyl-D-alanine + UDP + H(+) [RHEA:31227]
  Location: Cell inner membrane; Peripheral membrane protein; Cytoplasmic side
  Evidence for the pathway: by sequence model
